# leukocidin/hemolysin toxin family protein
KEGG ortholog K11038
Symbol: hlg, luk

## Pathways
  Staphylococcus aureus infection (map05150)

## Functional classification
  KEGG Orthology (KO) > Brite Hierarchies > Protein families: signaling and cellular processes > Transporters
  KEGG Orthology (KO) > Brite Hierarchies > Protein families: signaling and cellular processes > Bacterial toxins
  Transporters > Other transporters > Pores ion channels
  Bacterial toxins > Type II toxins: Membrane damaging toxins > Pore-forming toxins, Beta-pore-forming/Cholesterol-dependent

## Cross-references
  TC: 1.C.3.3 1.C.3.4

## References
  Barrio MB et al. LukM/LukF'-PV is the most active Staphylococcus aureus leukotoxin on bovine neutrophils. Microbes Infect 8:2068-74 (2006) doi:10.1016/j.micinf.2006.03.004
  Gravet A et al. Characterization of a novel structural member, LukE-LukD, of the bi-component staphylococcal leucotoxins family. FEBS Lett 436:202-8 (1998) PMID:9781679
  Pedelacq JD et al. The structure of a Staphylococcus aureus leucocidin component (LukF-PV) reveals the fold of the water-soluble species of a family of transmembrane pore-forming toxins. Structure 7:277-87 (1999) doi:10.1016/S0969-2126(99)80038-0
